Proposed mechanistic pathway for the Fe2O3@KO2/zeolite catalyzed hydrogenation of CO2, highlighting the efficacy of our multifunctional system
Selectivity descriptors for the direct hydrogenation of CO2 to hydrocarbons during zeolite-mediated bifunctional catalysis. Adrian Ramirez, et al. Nat Commun. 2021;12:5914. PMC8501036, F7

The reaction sequence on a iron and b potassium phase of Fe2O3@KO2 material implying the significance of tandem activation of CO2 in this work. FTS-based c chain initiation and d chain propagation steps through both carbide and CO-insertion pathways; also known as Biloen–Sachtler mechanism (greenish background) and Pichler–Schulz mechanism (bluish background), respectively. e Simplified illustration highlighting the concepts of “molecular fit” and “containment effect” in zeolite catalysis. f A simplified relationship sketch between hydrocarbons/carbonylates (including CO) and final product selectivity for all zeolites, highlighting the significance of both supramolecular reaction centers and topology on controlling the product selectivity. (RWGS reverse water gas shift reaction, FTS Fischer–Tropsch Synthesis, HCP hydrocarbon pool).

Text mining of the figure suggests these Homo sapiens genes: IMPACT, COCH, FER
